Organism: Mus musculus

Receptors in cell-cell communication lists:
Cckbr (Gastrin/cholecystokinin type B receptor): listed by Baccin 2020, CellChatDB v2, CellTalkDB, ConnectomeDB2025, LIANA mouse consensus, NeuronChatDB, NicheNet v1, OmniPath ligrecextra, Skelly 2018; [this ligand] signalling; secreted signaling; KEGG: mmu04080; Neuropeptide; inferred from the human pair; stimulation; secreted ligand; curators' verdict: not expressed; PMID 10368033, 10438490, 12695525, 15001692, 15068617, 15520004, 7681836, 8349705, 35672283, 23597562
Cckar (Cholecystokinin receptor type A): listed by Baccin 2020, CellChatDB v2, CellTalkDB, ConnectomeDB2025, LIANA mouse consensus, NicheNet v1, OmniPath ligrecextra, Skelly 2018; [this ligand] signalling; secreted signaling; KEGG: mmu04080; inferred from the human pair; stimulation; secreted ligand; curators' verdict: not expressed; PMID 10368033, 10400673, 10595537, 11300760, 9006937, 9603948, 35672283, 34086670
Adra1a (Alpha-1A adrenergic receptor): listed by NicheNet v1; predicted
Adra1b (Alpha-1B adrenergic receptor): listed by NicheNet v1; predicted
Adra1d (Alpha-1D adrenergic receptor): listed by NicheNet v1; predicted
Agtr1a (Type-1 angiotensin II receptor A): listed by NicheNet v1; predicted
Avpr1a (Vasopressin V1a receptor): listed by NicheNet v1; predicted
Avpr1b (Vasopressin V1b receptor): listed by NicheNet v1; predicted
Bdkrb1 (B1 bradykinin receptor): listed by NicheNet v1; predicted
Bdkrb2 (B2 bradykinin receptor): listed by NicheNet v1; predicted
Casr (Extracellular calcium-sensing receptor): listed by NicheNet v1; predicted
Chrm1 (Muscarinic acetylcholine receptor M1): listed by NicheNet v1; predicted
Chrm3 (Muscarinic acetylcholine receptor M3): listed by NicheNet v1; predicted
Chrm5 (Muscarinic acetylcholine receptor M5): listed by NicheNet v1; predicted
Cysltr1 (Cysteinyl leukotriene receptor 1): listed by NicheNet v1; predicted
Cysltr2 (Cysteinyl leukotriene receptor 2): listed by NicheNet v1; predicted
Ednra (Endothelin-1 receptor): listed by NicheNet v1; predicted
Ednrb (Endothelin receptor type B): listed by NicheNet v1; predicted
F2r (Proteinase-activated receptor 1): listed by NicheNet v1; predicted
F2rl1 (Proteinase-activated receptor 2): listed by NicheNet v1; predicted
F2rl2 (Proteinase-activated receptor 3): listed by NicheNet v1; predicted
F2rl3 (Proteinase-activated receptor 4): listed by NicheNet v1; predicted
Ffar1 (Free fatty acid receptor 1): listed by NicheNet v1; predicted
Ffar2 (Free fatty acid receptor 2): listed by NicheNet v1; predicted
Ffar3 (Free fatty acid receptor 3): listed by NicheNet v1; predicted
Fpr2 (Formyl peptide receptor 2): listed by NicheNet v1; predicted
Gcgr (Glucagon receptor): listed by NicheNet v1; predicted
Ghsr (Growth hormone secretagogue receptor type 1): listed by NicheNet v1; predicted
Gnrhr (Gonadotropin-releasing hormone receptor): listed by NicheNet v1; predicted
Gpr132 (Probable G protein-coupled receptor 132): listed by NicheNet v1; predicted
Gpr17 (Uracil nucleotide/cysteinyl leukotriene receptor): listed by NicheNet v1; predicted
Gpr4 (G protein-coupled receptor 4): listed by NicheNet v1; predicted
Gpr65 (G protein-coupled receptor 65): listed by NicheNet v1; predicted
Gpr68 (G protein-coupled receptor 68): listed by NicheNet v1; predicted
Gpr83 (G protein-coupled receptor 83): listed by ConnectomeDB2025; PMID 35605991
Gprc6a (G protein-coupled receptor family C group 6 member A): listed by NicheNet v1; predicted
Grm1 (Metabotropic glutamate receptor 1): listed by NicheNet v1; predicted
Grm5 (Metabotropic glutamate receptor 5): listed by NicheNet v1; predicted
Grpr (Gastrin-releasing peptide receptor): listed by NicheNet v1; predicted
Hcrtr1 (Orexin/Hypocretin receptor type 1): listed by NicheNet v1; predicted
Hcrtr2 (Orexin receptor type 2): listed by NicheNet v1; predicted
Hrh1 (Histamine H1 receptor): listed by NicheNet v1; predicted
Htr2a (5-hydroxytryptamine receptor 2A): listed by NicheNet v1; predicted
Htr2b (5-hydroxytryptamine receptor 2B): listed by NicheNet v1; predicted
Htr2c (5-hydroxytryptamine receptor 2C): listed by NicheNet v1; predicted
Kiss1r (KiSS-1 receptor): listed by NicheNet v1; predicted
Lpar1 (Lysophosphatidic acid receptor 1): listed by NicheNet v1; predicted
Lpar2 (Lysophosphatidic acid receptor 2): listed by NicheNet v1; predicted
Lpar3 (Lysophosphatidic acid receptor 3): listed by NicheNet v1; predicted
Lpar4 (Lysophosphatidic acid receptor 4): listed by NicheNet v1; predicted
Lpar5 (Lysophosphatidic acid receptor 5): listed by NicheNet v1; predicted
Lpar6 (Lysophosphatidic acid receptor 6): listed by NicheNet v1; predicted
Ltb4r1: listed by NicheNet v1; predicted
Ltb4r2 (Leukotriene B4 receptor 2): listed by NicheNet v1; predicted
Mchr1 (Melanin-concentrating hormone receptor 1): listed by NicheNet v1; predicted
Nmbr (Neuromedin-B receptor): listed by NicheNet v1; predicted
Nmur1 (Neuromedin-U receptor 1): listed by NicheNet v1; predicted
Nmur2 (Neuromedin-U receptor 2): listed by NicheNet v1; predicted
Npffr1: listed by NicheNet v1; predicted
Npffr2 (Neuropeptide FF receptor 2): listed by NicheNet v1; predicted
Npsr1 (Neuropeptide S receptor): listed by NicheNet v1; predicted
Ntsr1 (Neurotensin receptor type 1): listed by NicheNet v1; predicted
Ntsr2 (Neurotensin receptor type 2): listed by NicheNet v1; predicted
Opn4 (Melanopsin): listed by NicheNet v1; predicted
Oxtr (Oxytocin receptor): listed by NicheNet v1; predicted
P2ry1 (P2Y purinoceptor 1): listed by NicheNet v1; predicted
P2ry10 (Putative P2Y purinoceptor 10): listed by NicheNet v1; predicted
P2ry2 (P2Y purinoceptor 2): listed by NicheNet v1; predicted
P2ry6 (P2Y purinoceptor 6): listed by NicheNet v1; predicted
Prokr1 (Prokineticin receptor 1): listed by NicheNet v1; predicted
Prokr2 (Prokineticin receptor 2): listed by NicheNet v1; predicted
Ptafr (Platelet-activating factor receptor): listed by NicheNet v1; predicted
Ptger1 (Prostaglandin E2 receptor EP1 subtype): listed by NicheNet v1; predicted
Ptgfr (Prostaglandin F2-alpha receptor): listed by NicheNet v1; predicted
Qrfpr (Pyroglutamylated RF-amide peptide receptor): listed by NicheNet v1; predicted
Tacr1 (Substance-P receptor): listed by NicheNet v1; predicted
Tacr2 (Substance-K receptor): listed by NicheNet v1; predicted
Tacr3 (Neuromedin-K receptor): listed by NicheNet v1; predicted
Tbxa2r (Thromboxane A2 receptor): listed by NicheNet v1; predicted
Trhr (Thyrotropin-releasing hormone receptor): listed by NicheNet v1; predicted
Uts2r (Urotensin-2 receptor): listed by NicheNet v1; predicted
Xcr1 (Chemokine XC receptor 1): listed by NicheNet v1; predicted

Ligand: Cck
Protein name: Cholecystokinin